Selenocysteinyl-tRNA(Sec) biosynthesis in Xylella fastidiosa (strain 9a5c)

Class: Aminoacyl-tRNA biosynthesis

Sub-pathway: L-seryl-tRNA(Sec) from L-serine and tRNA(Sec)
Step 1 of 1: Serine--tRNA ligase, gene serS (XF_2286), UniProt Q9PB58, EC 6.1.1.11
  tRNA(Ser) + L-serine + ATP = L-seryl-tRNA(Ser) + AMP + diphosphate + H(+) [RHEA:12292]
  tRNA(Sec) + L-serine + ATP = L-seryl-tRNA(Sec) + AMP + diphosphate + H(+) [RHEA:42580]
  Location: Cytoplasm
  Evidence for the pathway: by sequence model
